Kanosamine Biosynthesis (PW123967)

Organism: Bacillus subtilis
Category: Metabolic

Compounds and other labels in the diagram
2-Oxoglutarate; Glucose 6-phosphate; L-Glutamic acid; NAD; NADH; Phosphate